# amylomaltase (4-alpha-glucanotransferase, malQ, UniProt P15977)

Organism: Escherichia coli K-12
EC: 2.4.1.25

## Function
Involved in 4-alpha-glucanotransferase activity. Transfers a segment of a (1->4)-alpha-D-glucan to a new position in an acceptor, which may be glucose or a (1->4)-alpha-D-glucan.

## Reactions catalysed
D-Maltose + Maltotriose => Maltotetraose + D-Glucose